5-phospho-alpha-D-ribose 1-diphosphate biosynthesis in Clostridium tetani (strain Massachusetts / E88)

Class: Metabolic intermediate biosynthesis

Sub-pathway: 5-phospho-alpha-D-ribose 1-diphosphate from D-ribose 5-phosphate (route I)
Step 1 of 1: Ribose-phosphate pyrophosphokinase, gene prs (CTC_00188), UniProt Q899I8, EC 2.7.6.1
  D-ribose 5-phosphate + ATP = 5-phospho-alpha-D-ribose 1-diphosphate + AMP + H(+) [RHEA:15609]
  Cofactors: Mg(2+)
  Location: Cytoplasm
  Evidence for the pathway: by sequence model
